A compound

Properties
  Formula: C19H30O4
  Exact mass: 322.2144
  Mol weight: 322.44

Classification
  Lipids > PK  Polyketides > PK15 Phenolic lipids > PK1505 Alkyl hydroquinones and derivatives

The compound described above: Rapanone
KEGG compound C10399

Cross-references
  CAS: 573-40-0
  PubChem: 12585
  LIPIDMAPS: LMPK15050009
  KNApSAcK: C00002860
  NIKKAJI: J11.538J
